One subsystem of Published model iMA945, a genome-scale metabolic model of an organism that the file does not name: 5 reactions.
The model file names no subsystems; reactions are grouped by the subsystem or pathway that their identifiers have in BiGG, VMH, KEGG or MetaCyc, so a group may be only a fragment of its pathway.

- atp + glu-L + nh4 => adp + gln-L + h + pi in the cytoplasm. glutamine synthetase (EC 6.3.1.2), no gene assigned.
- gln-L + h2o => glu-L + nh4 in the cytoplasm. glutaminase (EC 1.4.1.13, 1.4.7.1, 3.5.1.2), no gene assigned.
- glu-L + h => 4abut + co2 in the cytoplasm. Glutamate Decarboxylase (EC 4.1.1.15), no gene assigned.
- glu-L + h2o + nadp <=> akg + h + nadph + nh4 in the cytoplasm. glutamate dehydrogenase (NADP) (EC 1.4.1.13, 1.4.1.3, 1.4.1.4), no gene assigned.
- akg + gln-L + h + nadph => 2 glu-L + nadp in the cytoplasm. glutamate synthase (NADPH) (EC 1.4.1.13), no gene assigned.

Subsystem: Glutamate metabolism